Pathway figure: Analysis of the Expression and Prognostic Potential of a Novel Metabolic Regulator ANGPTL8/Betatrophin in Human Cancers
Paper: Analysis of the Expression and Prognostic Potential of a Novel Metabolic Regulator ANGPTL8/Betatrophin in Human Cancers. Fangfang Xu, et al. Pathol Oncol Res. 2021;27:1609914. PMC8502826, F10
Automatic matches of the figure's words to Homo sapiens gene names (unchecked): CLEC1B, ADSS1, RCHY1, PC, HPD, SAA1, RBP4, NNMT, ANGPTL3, ANGPTL8, CEBPA, GCKR, HPX, HGFAC, SUGCT, NOX3, ORM1, CCN4, ABCC3, UNC93A

Caption: PPI network analysis of ANGPTL8/betatrophin via GeneMANIA. The database identified 20 genes closely associated with ANGPTL8/betatrophin. Colors of the networks indicate the data source from publicly available biological datasets: Physical Interaction, Co-expression, Predicted, Co-localization, Genetic interaction, Pathway, Shared protein domains. Colors of the network nodes indicate the functions of enrichment genes. PPI, protein-protein interaction.
